RHEA:50056: glycocholate(in) + ATP + H2O = glycocholate(out) + ADP + phosphate + H(+)

Left side:
- glycocholate (inside): CHEBI:29746; formula C26H42NO6, charge -1; SMILES C[C@H](CCC(=O)NCC(=O)[O-])[C@H]1CC[C@H]2[C@@H]3[C@H](O)C[C@@H]4C[C@H](O)CC[C@]4(C)[C@H]3C[C@H](O)[C@]12C
- ATP [ATP(4−)]: CHEBI:30616; formula C10H12N5O13P3, charge -4; SMILES Nc1ncnc2c1ncn2[C@@H]1O[C@H](COP(=O)([O-])OP(=O)([O-])OP(=O)([O-])[O-])[C@@H](O)[C@H]1O
- H2O [water]: CHEBI:15377; formula H2O, charge 0; SMILES O
Right side:
- glycocholate (outside): CHEBI:29746; formula C26H42NO6, charge -1; SMILES C[C@H](CCC(=O)NCC(=O)[O-])[C@H]1CC[C@H]2[C@@H]3[C@H](O)C[C@@H]4C[C@H](O)CC[C@]4(C)[C@H]3C[C@H](O)[C@]12C
- ADP [ADP(3−)]: CHEBI:456216; formula C10H12N5O10P2, charge -3; SMILES Nc1ncnc2c1ncn2[C@@H]1O[C@H](COP(=O)([O-])OP(=O)([O-])[O-])[C@@H](O)[C@H]1O
- phosphate [hydrogenphosphate]: CHEBI:43474; formula HO4P, charge -2; SMILES O=P([O-])([O-])O
- H(+) [hydron]: CHEBI:15378; formula H, charge 1; SMILES [H+]
Reaction SMILES (left to right): [H][C@@]12C[C@H](O)CC[C@]1(C)[C@@]1([H])C[C@H](O)[C@@]3(C)[C@@]([H])(CC[C@]3([H])[C@H](C)CCC(=O)NCC(=O)[O-])[C@]1([H])[C@H](O)C2.NC1=NC=NC2=C1N=CN2[C@@H]1O[C@H](COP(=O)([O-])OP(=O)([O-])OP(=O)([O-])[O-])[C@@H](O)[C@H]1O.[H]O[H]>>[H][C@@]12C[C@H](O)CC[C@]1(C)[C@@]1([H])C[C@H](O)[C@@]3(C)[C@@]([H])(CC[C@]3([H])[C@H](C)CCC(=O)NCC(=O)[O-])[C@]1([H])[C@H](O)C2.NC1=NC=NC2=C1N=CN2[C@@H]1O[C@H](COP(=O)([O-])OP(=O)([O-])[O-])[C@@H](O)[C@H]1O.O=P([O-])([O-])O.[H+]
Status: approved, transport across a membrane, chemically balanced.
Cross-references: Reactome R-HSA-193362.3; Reactome R-HSA-194153.3

Enzymes curated in Swiss-Prot (9 proteins, 5 organisms):
- Homo sapiens (Human): ABCC3, ATP-binding cassette sub-family C member 3 (O15438; physiological direction left-to-right; by similarity); ABCB11, Bile salt export pump (O95342; physiological direction left-to-right; experimental; PMID:15791618, PMID:16332456, PMID:32203132); ABCC11, ATP-binding cassette sub-family C member 11 (Q96J66; physiological direction left-to-right; experimental; PMID:15537867)
- Rattus norvegicus (Rat): Abcb11, Bile salt export pump (O70127; physiological direction left-to-right; experimental; PMID:16332456, PMID:9545351); Abcc3, ATP-binding cassette sub-family C member 3 (O88563; physiological direction left-to-right; experimental; PMID:10644759)
- Canis lupus familiaris (Dog) (Canis familiaris): Abcb11e, Bile salt export pump (B8K1W2; physiological direction left-to-right; by similarity)
- Mus musculus (Mouse): Abcc3, ATP-binding cassette sub-family C member 3 (B2RX12; physiological direction left-to-right; by similarity); Abcb11, Bile salt export pump (Q9QY30; physiological direction left-to-right; by similarity)
- Oryctolagus cuniculus (Rabbit): ABCB11, Bile salt export pump (Q9N0V3; physiological direction left-to-right; by similarity)

Literature: PMID:15537867, PMID:16332456
